Reaction catalysed:
- [N-(6-aminohexanoyl)](n) + H2O = [N-(6-aminohexanoyl)](n-1) + 6-aminohexanoate
- N-(6-aminohexanoyl)-6-aminohexanoate + H2O = 2 6-aminohexanoate
Rhea reactions: [N-(6-aminohexanoyl)](n) + H2O = [N-(6-aminohexanoyl)](n-1) + 6-aminohexanoate (RHEA:18225); N-(6-aminohexanoyl)-6-aminohexanoate + H2O = 2 6-aminohexanoate (RHEA:21364)
Pathways recorded on its proteins:
- Xenobiotic degradation; nylon-6 oligomer degradation (2)

Swiss-Prot proteins (2 in 1 organisms):
- Paenarthrobacter ureafaciens: nylB' (P07062), nylB (P07061)

This is EC 3.5.1.46, 6-aminohexanoate-oligomer exohydrolase.
Other names: 6-aminohexanoate-dimer hydrolase; 6-aminohexanoic acid oligomer hydrolase; nylon-6 hydrolase
Class: Hydrolases (EC 3.-.-.-) > Acting on carbon-nitrogen bonds, other than peptide bonds (EC 3.5.-.-) > In linear amides (EC 3.5.1.-)
Comments:
- The enzyme is involved in degradation of nylon-6 oligomers.
- It degrades linear oligomers of 6-aminohexanoate with a degree of polymerization of 2-20 by exo-type cleavage, removing residues sequentially from the N-terminus.
- Activity decreases with the increase of the polymerization number of the oligomer; cf. EC 3.5.1.117 and EC 3.5.2.12.
